MNXR176694: L-serine-phosphatidylethanolamine phosphatidyltransferase

Reaction: ethanolamine + 16:0-18:3-PS = PE(16:0/18:3(9Z,12Z,15Z)) + L-serine
Mass and charge balanced.
EC numbers: 2.7.8.29 (L-serine-phosphatidylethanolamine phosphatidyltransferase)

The same reaction in each source database:
- ModelSEED rxn23679 (L-serine-phosphatidylethanolamine phosphatidyltransferase; L-1-phosphatidylethanolamine:L-serine phosphatidyltransferase; PTDSS2 (gene name); RXN-1382.c.metaexp.CPD-8286_CPD-8334; phosphatidylserine synthase 2; serine-exchange enzyme II): L-Serine + 1-16:0-2-18:3-phosphatidylethanolamine = Aminoethanol + 1-16:0-2-18:3-phosphatidylserine
- ModelSEED rxn37198 (L-serine-phosphatidylethanolamine phosphatidyltransferase; L-1-phosphatidylethanolamine:L-serine phosphatidyltransferase; PTDSS2 (gene name); RXN-1382.e.metaexp.CPD-8286_CPD-8334; phosphatidylserine synthase 2; serine-exchange enzyme II): L-Serine + 1-16:0-2-18:3-phosphatidylethanolamine = Aminoethanol + 1-16:0-2-18:3-phosphatidylserine
